Relations of Homo sapiens SLC2A12 in Recon X, through Pathway Commons
Pathway Commons derived these pairs by rule from the database's reactions. Any PMIDs belong to those reactions, and may not test the pair.

SLC2A12 catalyses a step that follows the step catalysed by AMY1A [PMID 385176, 890964, 1701966, 2182619, 2656669, 3103217 and 26 more]; AMY1B [PMID 385176, 890964, 1701966, 2182619, 2656669, 3103217 and 26 more]; AMY1C [PMID 385176, 890964, 1701966, 2182619, 2656669, 3103217 and 26 more]; AMY2A [PMID 385176, 890964, 1701966, 2182619, 2656669, 3103217 and 26 more]; AMY2B [PMID 385176, 890964, 1701966, 2182619, 2656669, 3103217 and 26 more]; FASN [PMID 1701966, 2182619, 2656669, 3103217, 3109378, 3170580 and 24 more]; GANC [PMID 1701966, 2182619, 2656669, 3103217, 3170580, 3399500 and 25 more]; GBA1 [PMID 1701966, 2182619, 2656669, 3103217, 3170580, 3399500 and 24 more]; LCT [PMID 1701966, 1756912, 1918382, 2182619, 2656669, 3103217 and 53 more]; LYZL1 [PMID 385176, 890964, 1701966, 2182619, 2656669, 3103217 and 26 more]; MGAM [PMID 1560017, 1701966, 1756912, 1918382, 2182619, 2656669 and 50 more]; PGGHG [PMID 1701966, 2182619, 2656669, 3103217, 3170580, 3399500 and 23 more]; PYGB [PMID 1701966, 2182619, 2656669, 3103217, 3170580, 3346228 and 24 more]; PYGL [PMID 1701966, 2182619, 2656669, 3103217, 3170580, 3346228 and 24 more]; PYGM [PMID 1701966, 2182619, 2656669, 3103217, 3170580, 3346228 and 24 more]; SI [PMID 807575, 1560017, 1701966, 1756912, 1918382, 2182619 and 55 more]; SLC2A1 [PMID 1701966, 2182619, 2656669, 3103217, 3170580, 3399500 and 24 more]; SLC3A1 [PMID 1701966, 2182619, 2656669, 3103217, 3170580, 3399500 and 23 more]; SLC3A2 [PMID 1701966, 2182619, 2656669, 3103217, 3170580, 3399500 and 23 more]; SLC5A1 [PMID 1701966, 2182619, 2656669, 3103217, 3170580, 3399500 and 25 more]; SLC5A10 [PMID 1372904, 1415574, 1701966, 2182619, 2656669, 3103217 and 32 more]; SLC5A12 [PMID 1372904, 1415574, 1701966, 2182619, 2656669, 3103217 and 32 more]; SLC5A2 [PMID 1372904, 1415574, 1701966, 2182619, 2656669, 3103217 and 32 more]; SLC5A3 [PMID 1372904, 1415574, 1701966, 2182619, 2656669, 3103217 and 32 more]; SLC5A9 [PMID 1372904, 1415574, 1701966, 2182619, 2656669, 3103217 and 32 more].
SLC2A12 catalyses a step that follows the step catalysed by SLC7A9 [PMID 1701966, 2182619, 2656669, 3103217, 3170580, 3399500 and 23 more]; TREH [PMID 1697585, 1701966, 1756912, 1918382, 2182619, 2656669 and 53 more].
SLC2A12 catalyses a step that precedes the step catalysed by ACO1 [PMID 1701966, 2182619, 2656669, 3103217, 3170580, 3399500 and 27 more]; ACO2 [PMID 1701966, 2182619, 2656669, 3103217, 3170580, 3399500 and 27 more]; ACSL1 [PMID 1701966, 2182619, 2656669, 3103217, 3170580, 3399500 and 27 more]; ACSL3 [PMID 1701966, 2182619, 2656669, 3103217, 3170580, 3399500 and 27 more]; ACSL4 [PMID 1701966, 2182619, 2656669, 3103217, 3170580, 3399500 and 27 more]; ACSL5 [PMID 1701966, 2182619, 2656669, 3103217, 3170580, 3399500 and 27 more]; AKR1A1 [PMID 1701966, 2182619, 2656669, 3103217, 3170580, 3399500 and 25 more]; AKR1B1 [PMID 1420136, 1701966, 1756912, 1918382, 2112546, 2182619 and 54 more]; AKR7A2 [PMID 1701966, 2182619, 2656669, 3103217, 3170580, 3399500 and 25 more]; AMY1A [PMID 385176, 890964, 1701966, 2182619, 2656669, 3103217 and 26 more]; AMY1B [PMID 385176, 890964, 1701966, 2182619, 2656669, 3103217 and 26 more]; AMY1C [PMID 385176, 890964, 1701966, 2182619, 2656669, 3103217 and 26 more]; AMY2A [PMID 385176, 890964, 1701966, 2182619, 2656669, 3103217 and 26 more]; AMY2B [PMID 385176, 890964, 1701966, 2182619, 2656669, 3103217 and 26 more]; FASN [PMID 1701966, 2182619, 2656669, 3103217, 3109378, 3170580 and 24 more]; HK1 [PMID 1701966, 1756912, 1871135, 1918382, 2182619, 2656669 and 56 more]; HK2 [PMID 1701966, 1756912, 1871135, 1918382, 2182619, 2656669 and 54 more]; HK3 [PMID 1701966, 1756912, 1871135, 1918382, 2182619, 2656669 and 54 more]; HKDC1 [PMID 1701966, 1756912, 1871135, 1918382, 2182619, 2656669 and 54 more]; LYZL1 [PMID 385176, 890964, 1701966, 2182619, 2656669, 3103217 and 26 more]; SLC27A2 [PMID 1701966, 2182619, 2656669, 3103217, 3170580, 3399500 and 27 more]; SLC2A1 [PMID 1701966, 1756912, 1918382, 2182619, 2656669, 3103217 and 48 more]; SLC5A1 [PMID 1701966, 2182619, 2656669, 3103217, 3170580, 3399500 and 25 more]; SLC5A10 [PMID 1372904, 1415574, 1701966, 2182619, 2656669, 3103217 and 32 more]; SLC5A12 [PMID 1372904, 1415574, 1701966, 2182619, 2656669, 3103217 and 32 more].
SLC2A12 catalyses a step that precedes the step catalysed by SLC5A2 [PMID 1372904, 1415574, 1701966, 2182619, 2656669, 3103217 and 32 more]; SLC5A3 [PMID 1372904, 1415574, 1701966, 2182619, 2656669, 3103217 and 32 more]; SLC5A9 [PMID 1372904, 1415574, 1701966, 2182619, 2656669, 3103217 and 32 more].
SLC2A12 controls transport of the chemical D-glucopyranose [PMID 1701966, 2182619, 2656669, 3103217, 3170580, 3399500 and 23 more].